Automatic matches of the figure's words to Homo sapiens gene names (unchecked): TAM, TLR4, CCR5, CXCR3, CCL5, CXCL9, CXCL10, CXCL11, IFNG, HMGB1, CXCR1, CXCR4

Caption: Paclitaxel binds to the MD-2 in an LPS-like manner, directly activating the TLR4/TRIF/IRF3 signaling pathway, leading to the activation of type-1 IFN pathway in intratumoral myeloid cells and induction of CTL, Th1, and NK cell-attracting chemokines (CXCL9/MIG, CXCL10/IP10 and CXCL11/ITAC; ligands for CXCR3; and CCL5/RANTES, ligand for CCR5) in the tumor microenvironment (TME). It also promotes local macrophage conversion from M2 to M1 phenotype (a process likely to include multiple intermediate forms of macrophages), enhancing antigen cross-presentation and CTL-mediated tumor-specific immunity. However, paclitaxel/TLR4-activated parallel MyD88 signaling also mobilizes the NFκB pathway, which activates the tumor-promoting COX2/PGE2 pathway, which can enhance cancer cell survival, vascularization and metastatic potential. The COX2/PGE2-dependent suppressive factors such as IL-10, IDO, or VEGF, and chemokines CXCL12/SDF1 and CCL22/MDC, which attract myeloid-derived suppressor cells (MDSC) and T-regulatory cells (Tregs), undermine the immunostimulatory effects of paclitaxel by promoting local immunosuppression. Paclitaxel-induced cancer cell death and release of additional activators of the TLR4/MyD88 and STING/IRF3/IFN pathways result in additional mobilization of both the immunostimulatory/antitumor and suppressive/tumor-promoting effects. The paper of Choi and colleagues in a recent issue of JITC21 demonstrates the prognostic role of the intratumoral activation of type 1 (IFNα/β) and type-2 (IFNγ) pathways in paclitaxel-driven sensitization of TNBC to antitumor effectiveness of PD1 blockade and the key role of TLR4-dependent M2 and M1 reprogramming in this regard. These considerations provide direct rationale for recalibrating the balance between the TLR4/MyD88- and STING/IRF3/IFN pathways in paclitaxel-treated tumors, helping to design improved modalities of chemo-immunotherapy involving taxanes and potentially other chemotherapeutic agents. IFNγ, interferon-gamma; IL-10, interleukin 10; LPS, lipopolysaccharide; NK, natural killer; PD-L1, programmed death-ligand 1; TAM, tumor-associated macrophage; Th1, T helper 1 cells; TLR4, Toll-like receptor 4; TNBC, triple-negative breast cancer
Paper: Paclitaxel, interferons and functional reprogramming of tumor-associated macrophages in optimized chemo-immunotherapy. Pawel Kalinski, et al. J Immunother Cancer. 2025;13(5). PMC12090863, F1
Pathway figure: Paclitaxel, interferons and functional reprogramming of tumor-associated macrophages in optimized chemo-immunotherapy
